Target: TNFRSF21
Organism: Homo sapiens
Identifier: O75509
Protein name: Tumor necrosis factor receptor superfamily member 21

Regulation collected from pathway and interaction resources:
- APP (Amyloid-beta precursor protein) acts on TNFRSF21 [CellChatDB, CellPhoneDB, CellTalkDB, Cellinker, DIP, EMBRACE, Fantom5, ICELLNET, Lit-BM-17, Ramilowski2015, STRING, connectomeDB2020, iTALK; PMID 33075465, 19225519]
- PI16 (Peptidase inhibitor 16) acts on TNFRSF21 [CellPhoneDB, Cellinker, ICELLNET; PMID 32589946, 35922511]
- APP+BACE1 complex acts on TNFRSF21 [Baccin2019; PMID 19225519]
- MPIG6B (Megakaryocyte and platelet inhibitory receptor G6b) acts on TNFRSF21 [Cellinker, Wojtowicz2020; PMID 32822567]
- TNF (Tumor necrosis factor) activates TNFRSF21 [CellTalkDB, EMBRACE, Fantom5, HPMR, Ramilowski2015, SIGNOR, Wang, connectomeDB2020, iTALK; PMID 9714541]
- VDR (Vitamin D3 receptor) induces transcription of TNFRSF21 [TRRUST, DoRothEA confidence D; PMID 12520529]

Intercellular roles and location: adhesion, cell adhesion, cell surface, extracellular, intracellular, plasma membrane, plasma membrane transmembrane, receptor, transmembrane, transmembrane predicted
SIGNOR pathways: Multiple sclerosis